MNXR204191: reaction in the MetaNetX namespace

Reaction: Alpha-Hydroxyalprazolam Glucuronide (MNXM1560558) [side 1] = Alpha-Hydroxyalprazolam Glucuronide (MNXM1560558) [side 2]
Mass and charge balanced. Transport between compartments.

The same reaction in each source database:
- VMH ALPZ_AOH_GLCt: Alpha-Hydroxyalprazolam Glucuronide [extracellular] => Alpha-Hydroxyalprazolam Glucuronide [cytosol]
- VMH ALPZ_AOH_GLCtex: Alpha-Hydroxyalprazolam Glucuronide [extracellular] => Alpha-Hydroxyalprazolam Glucuronide [periplasm]
